GLCE (Homo sapiens): relations recorded in Recon X
The pairs below are inferred automatically from reactions and complexes. Any citations are for those, not for the pair itself.

GLCE catalyses a step that follows the step catalysed by EXT1 [PMID 7550340, 7601448, 8782816, 9037597, 9230113, 9473480 and 11 more]; EXT2 [PMID 7550340, 7601448, 8782816, 9037597, 9230113, 9473480 and 11 more]; EXTL1 [PMID 7550340, 7601448, 8782816, 9037597, 9230113, 9473480 and 11 more]; EXTL3 [PMID 7550340, 7601448, 8782816, 9037597, 9230113, 9473480 and 11 more]; NDST1 [PMID 7601448, 9230113, 9601056, 9915799, 11087757, 11274177 and 4 more]; NDST2 [PMID 7601448, 9230113, 9601056, 9915799, 11087757, 11274177 and 4 more]; NDST3 [PMID 7601448, 9230113, 9601056, 9915799, 11087757, 11274177 and 4 more]; NDST4 [PMID 7601448, 9230113, 9601056, 9915799, 11087757, 11274177 and 4 more]; SLC35B2 [PMID 7601448, 9230113, 9601056, 9915799, 11087757, 12634318 and 1 more].
GLCE catalyses a step that precedes the step catalysed by HS2ST1 [PMID 9455484, 10187838, 10677367, 11274177, 11279150, 12512855 and 1 more].
GLCE controls consumption of 3'-phosphonato-5'-adenylyl sulfate(4-) [PMID 7601448, 9230113, 9601056, 9915799, 11087757, 12634318].
GLCE controls production of acetate [PMID 7601448, 9230113, 9601056, 9915799, 11087757, 12634318]; adenosine 3',5'-bismonophosphate(4-) [PMID 7601448, 9230113, 9601056, 9915799, 11087757, 12634318].